MNXR204313: reaction in the MetaNetX namespace

Reaction: PMF [side 1] + brivudine [side 1] = PMF [side 2] + brivudine [side 2]
Mass and charge balanced. Transport between compartments.

The same reaction in each source database:
- VMH BRVt2pp: h [periplasm] + Brivudine [periplasm] => h [cytosol] + Brivudine [cytosol]
